Cell cycle arrest by CDKN2A
p16INK4A and p14ARF Gene Promoter Hypermethylation as Prognostic Biomarker in Oral and Oropharyngeal Squamous Cell Carcinoma: A Review. A. Al-Kaabi, et al. Dis Markers. 2014;2014:260549. PMC3997957, F1

Cell cycle arrest by CDKN2A. The CDKN2A gene encodes two alternatively spliced transcripts, p16INK4A and p14ARF, which differ in their first exon. The p16INK4A protein inhibits the CDK4/6-cyclin D1 complexes, keeping the retinoblastoma (Rb) proteins in a dephosphorylated state, and enables binding and inactivating the E2F transcription factors. Free E2F ensures the transcription of various proteins, most of them are necessary for progression to S phase. P16INK4A is also upregulated by E2F. In contrast, p14ARF stabilizes and thus activates the tumor suppressor gene p53 by inhibiting MDM2, which inactivates p53 by ubiquitin-mediated degradation. Active p53 induces the expression of p21, a negative cell cycle regulator which is an inhibitor of the CDK1-cyclin A/B complexes, thereby preventing the progression from G2 phase to metaphase. The human papillomavirus oncoproteins E6 and E7 interfere in the Rb pathway and in the p53 pathway, in order to bypass the cell cycle checkpoints. The E7 oncoprotein promotes the progression to S phase. It binds the Rb proteins and thereby releases the E2F transcription factors. The E6 protein targets p53 and induces loss of function by degradation.

Candidate Homo sapiens genes, from OCR of the figure and alias matching: CDKN2A, MDM2, CDK4, CDK1
